# CRL3 E3 ubiquitin ligase complex, KLHL7 variant
Organism: Homo sapiens
Complex Portal accession: CPX-8084
Also called: CRL3-KLHL7 complex; BCR E3 ubiquitin ligase complex, KLHL7 variant
Assembly: Heterohexamer

E3 ubiquitin ligase which catalyzes the transfer of ubiquitin from an E2 enzyme to a substrate bound to a substrate receptor by promoting the formation of an isopeptide bond between the Ub carboxy-terminus and specific lysine side chains on the substrate. RL3-KLHL7 target proteins include the Ras GTPase-activating protein RASA2 (Q15283) which acts as an inhibitory regulator of the Ras-cyclic AMP pathway.

Properties: The cullin protein (CUL3) acts as an assembly factor that provides a scaffold for assembly of a RING box-domain protein (RBX1) and a BTB (Bric-a-brac, Tramtrack, and Broad) domain-containing proteins as substrate receptor. The BTB adaptor domain dimerizes and recruits two CUL3 subunits into the CRL3 complex via an 8 amino acid N-terminal extension sequence of CUL3 which enables binding to the 3-box, a two-helix extension of the BTB domain, in a hydrophobic groove centrally located between the BTB and BACK domains of the adaptor. The BTB-containing proteins typically host a second protein-protein interaction domain, so that a single subunit functions as both adaptor and substrate-recognition module.

Gene Ontology: Cul3-RING ubiquitin ligase complex (GO:0031463); ubiquitin protein ligase activity (GO:0061630); proteasome-mediated ubiquitin-dependent protein catabolic process (GO:0043161); ubiquitin binding (GO:0043130)

Components:
1. RBX1 (E3 ubiquitin-protein ligase RBX1, UniProt P62877), 2 copies
2. CUL3 (Cullin-3, UniProt Q13618), 2 copies
3. KLHL7 (Kelch-like protein 7, UniProt Q8IXQ5), 2 copies

EC: 2.3.2.32
Reactome: R-HSA-976101
Evidence: biological system reconstruction evidence based on inference from background scientific knowledge used in manual assertion (ECO:0005547)
References: PMID 24959344, PMID 35580799, PMID 29249570, PMID 21828050, PMID 37378318